L-lysyl(79)-[histone H3] (cpd42904) in ModelSEED biochemistry

Consumed in:
- 3 S-Adenosyl-L-methionine + L-lysyl(79)-[histone H3] <=> 3 S-Adenosyl-homocysteine + 3 H+ + N(6),N(6),N(6)-trimethyl-L-lysyl(79)-[histone H3] (rxn54851)
- S-Adenosyl-L-methionine + L-lysyl(79)-[histone H3] <=> S-Adenosyl-homocysteine + H+ + N(6)-methyl-L-lysyl(79)-[histone H3] (rxn54852)